Biosynthesis of type II polyketide backbone in an unnamed organism
Subsystem of iKS1317 (BioModels BIOMD0000001087), a genome-scale metabolic model of an unnamed organism. It holds 5 reactions and 4 genes.
The model assigns no subsystems; reactions are grouped by the KEGG pathway of their KEGG reaction, so a group may be only a fragment of its pathway.

1. actI cyclase
   3,5,7,9,11,13,15-Heptaoxo-hexadecanoyl-[acp] → 7,9,12-Octaketide intermediate 1  (cytoplasm)
   Genes: SCO5087 and SCO5088

2. actIII ketoacyl reductase
   7,9,12-Octaketide intermediate 1 + H+ + NADPH → 7,9,12-Octaketide intermediate 2 + NADP+  (cytoplasm)
   Genes: SCO5086

3. actVII aromatase
   7,9,12-Octaketide intermediate 2 → 7,9,12-Octaketide intermediate 3 + 2 H2O  (cytoplasm)
   Genes: SCO5090

4. R06643, EC 2.3.1.235
   acyl carrier protein + 9 H+ + 10 Malonyl-CoA ⇌ 10 CO2 + 10 CoA + 3,5,7,9,11,13,15,17,19-Nonaoxo-eicosanoyl-[acp]  (cytoplasm)
   Genes: SCO5087 and SCO5088

5. R09269, EC 2.3.1.235
   3,5,7,9,11,13,15,17,19-Nonaoxo-eicosanoyl-[acp] ⇌ 9,14-Decaketide intermediate 1 + 2 H2O  (cytoplasm)
   Genes: SCO5087 or SCO5088

Genes: SCO5086, SCO5090, SCO5087, SCO5088